Apoptosis
Type: phenotype
Organism: Homo sapiens
Identifier: SIGNOR-PH2

Curated causal relations that act on it:
3a (ORF3a protein, Severe acute respiratory syndrome-related coronavirus) up-regulates the activity of Apoptosis (phenotype) (indirect).
  Evidence (PMID 15958670; Chlorocebus aethiops): These results indicated that the 3a protein induced apoptosis in Vero E6 cells.

3b (ORF3b protein, Severe acute respiratory syndrome-related coronavirus) up-regulates the activity of Apoptosis (phenotype) (indirect).
  Evidence (PMID 16965829; Chlorocebus aethiops): Over-expression of severe acute respiratory syndrome coronavirus 3b protein induces both apoptosis and necrosis in Vero E6 cells

6 (ORF6 protein, Severe acute respiratory syndrome-related coronavirus) up-regulates Apoptosis (phenotype) (indirect).
  Evidence (PMID 18708124; Chlorocebus aethiops): A SARS-CoV protein, ORF-6, induces caspase-3 mediated, ER stress and JNK-dependent apoptosis

7a (ORF7a protein, Severe acute respiratory syndrome-related coronavirus) up-regulates Apoptosis (phenotype) (indirect).
  Evidence (PMID 15564512; Homo sapiens, A-549 cell): 7a induces apoptosis via a caspase-dependent pathway and in cell lines derived from different organs, including lung, kidney, and liver.   The overexpression of HA-tagged 7a (7a-HA) induces apoptosis in 293T (human kidney epithelial) cells, as evidenced by an increase in caspase-3 protease activity, a hallmark of apoptosis, which is comparable to that caused by the overexpression of BAX, a proapoptotic member of the Bcl-2 family
  Evidence (PMID 17686858; Chlorocebus aethiops, Vero cell): Cells expressing the ORF7a or ORF7b protein undergo apoptosis.

7b (Protein non-structural 7b, Severe acute respiratory syndrome-related coronavirus) up-regulates Apoptosis (phenotype) (indirect).
  Evidence (PMID 17686858; Chlorocebus aethiops, Vero cell): Cells expressing the ORF7a or ORF7b protein undergo apoptosis.

8a (ORF8a protein, Severe acute respiratory syndrome-related coronavirus) up-regulates Apoptosis (phenotype) (indirect).
  Evidence (PMID 17597455; Homo sapiens, HuH-7 cell): Open Reading Frame 8a of the Human Severe Acute Respiratory Syndrome Coronavirus Not Only Promotes Viral Replication but Also Induces Apoptosis

AGTR2 (Type-2 angiotensin II receptor) up-regulates Apoptosis (phenotype) (indirect).
  Evidence (PMID 32201502; Homo sapiens): AT2 receptor stimulation has been associated, for instance, with protection of the brain against ischemia [94]. In essence, AT2 receptors are linked to vasodilatation, release of nitric oxide, tissue development and remodeling, by stimulating apoptosis and inhibition of cell growth

AIFM2 (Ferroptosis suppressor protein 1) up-regulates Apoptosis (phenotype) (indirect).
  Evidence (PMID 12135761; Homo sapiens, EB-1 cell): The PRG3 gene is a potential p53 target gene in a p53‐dependent apoptosis pathway. These results clearly indicate that the ectopic expression of PRG3 induces apoptosis.

ANXA1 (Annexin A1) up-regulates Apoptosis (phenotype) (indirect).
  Evidence (PMID 17464329; Homo sapiens, Kasumi-1 cell): We next focused on the pro-apoptotic function of ANXA1 in AML1-ETO-expressing AML cells. In this regard, FK228 was found to increase the protein levels of both the full-length and 33 kDa N-terminal cleavage products of ANXA1, which led to the localization of ANXA1 on the plasma membrane. Conversely, the inhibition of ANXA1 function (by ANXA1 neutralizing antibody, which blocked ANXA1 localization on the plasma membrane) or expression (by siRNA) significantly reduced FK228-induced apoptosis, indicating that ANXA1 is involved in apoptosis induction in response to FK228.

Amyloid_fibril_formation (phenotype) up-regulates Apoptosis (phenotype) (indirect).
  Evidence (PMID 11578751; Homo sapiens, Alzheimer disease specific cell type): Alzheimer's disease, the cause of one of the most common types of dementia, is a brain disorder affecting the elderly and is characterized by the formation of two main protein aggregates: senile plaques and neurofibrillary tangles, which are involved in the process leading to progressive neuronal degeneration and death

BAD (Bcl2-associated agonist of cell death) up-regulates Apoptosis (phenotype) (indirect).
  Evidence (PMID 23725574; Homo sapiens, NCI-H292 cell, NCI-H1299 cell, A-549 cell, NCI-H460 cell, SK-MES-1 cell): Our data suggested that increased expression of BAD enhance apoptosis and has negative influence on cell proliferation and tumor growth in NSCLC. Bad is a new potential target for tumor interventions.

BAK1 (Bcl-2 homologous antagonist/killer) up-regulates Apoptosis (phenotype) (indirect).
  Evidence (PMID 23567751; Homo sapiens): The mitochondrial pathway of apoptosis proceeds when the outer mitochondrial membrane (OMM) is compromised by the pro-apoptotic BCL-2 family members, BAK and BAX. Once activated, BAK and BAX form proteolipid pores in the OMM leading to mitochondrial outer membrane permeabilization (MOMP), and the release of inner membrane space proteins, such as cytochrome c, which promotes caspase activation.

BAX (Apoptosis regulator BAX) up-regulates Apoptosis (phenotype) (indirect).
  Evidence (PMID 23567751; Homo sapiens): The mitochondrial pathway of apoptosis proceeds when the outer mitochondrial membrane (OMM) is compromised by the pro-apoptotic BCL-2 family members, BAK and BAX. Once activated, BAK and BAX form proteolipid pores in the OMM leading to mitochondrial outer membrane permeabilization (MOMP), and the release of inner membrane space proteins, such as cytochrome c, which promotes caspase activation.

BCL2L11 (Bcl-2-like protein 11) up-regulates Apoptosis (phenotype) (indirect).
  Evidence (PMID 17960585; Homo sapiens, HEP-3B cell): Transforming growth factor-beta (TGF-beta) signaling is known to depend on the formation of Smad2/3-Smad4 transcription regulatory complexes. Functional analysis revealed that Smad3 and Smad4 were the predominant mediators of TGF-beta-induced apoptosis in Hep3B cells. We provide evidence that up-regulation of Bcl-2-interacting mediator of cell death (Bim), under the transcriptional control of Smad3-Smad4 signaling, is crucial to TGF-beta-induced apoptosis in Hep3B cells.

CACNA2D3 (Voltage-dependent calcium channel subunit alpha-2/delta-3) up-regulates Apoptosis (phenotype) (indirect).
  Evidence (PMID 31746409; Homo sapiens): Overexpression of CACNA2D3 reduced proliferation and migration, but increased apoptosis and Ca2+ influx in Ishikawa and RL95-2 cells.

CASP3 (Caspase-3) up-regulates Apoptosis (phenotype) (indirect).
  Evidence (PMID 14585074; Homo sapiens): Caspase-3 is responsible for apoptosis execution

CASP8 (Caspase-8) up-regulates Apoptosis (phenotype) (indirect).
  Evidence (PMID 14585074; Homo sapiens): Downstream of caspase-8 activation, apoptosis induction takes place

Caspase 3 complex (complex: CASP3) up-regulates Apoptosis (phenotype) (indirect).
  Evidence (PMID 14585074; Homo sapiens): Caspase-3 is responsible for apoptosis execution

Caspase 8 complex (complex: CASP8) up-regulates Apoptosis (phenotype) (indirect).
  Evidence (PMID 14585074; Homo sapiens): Downstream of caspase-8 activation, apoptosis induction takes place

DDIT3 (DNA damage-inducible transcript 3 protein) up-regulates Apoptosis (phenotype) (indirect).
  Evidence (PMID 31226023; Homo sapiens): ATF4 also induces another bZIP protein C/EBP-homologous protein (CHOP), which is responsible for triggering apoptosis in cells under prolonged ER stress. ATF4 and CHOP further induce growth arrest and DNA damage–inducible protein 34 (GADD34),a regulatory subunit of protein phosphatase 1 (PP1) that dephosphorylates eIF2α. This negative feedback mechanism enables protein synthesis to resume after resolution of ER stress.

E (Envelope small membrane protein, Severe acute respiratory syndrome-related coronavirus) up-regulates Apoptosis (phenotype) (indirect).
  Evidence (PMID 16048439; Homo sapiens, JURKAT cell): Overexpression of SARS-CoV E protein in T-cells promoted apoptosis

ETS1 (Protein C-ets-1) up-regulates Apoptosis (phenotype) (indirect).
  Evidence (PMID 11175361; Homo sapiens): Ets1 and Ets2 seem to play opposing roles in apoptosis. While Ets1 seems to activate pro-apoptotic pathways, Ets2 seems to inhibit apoptosis

FOXA1 (Hepatocyte nuclear factor 3-alpha) up-regulates Apoptosis (phenotype) (indirect).
  Evidence (PMID 19127412; Homo sapiens): Overexpression of foxa1 promoted apoptosis

FOXL2 (Forkhead box protein L2) up-regulates Apoptosis (phenotype) (indirect).
  Evidence (PMID 16153597; Homo sapiens, ovary): We observed that foxl2 induces apoptosis in the ovarian cells unveiling a novel function of foxl2

FOXO (protein family: FOXO6, FOXO3, FOXO4, FOXO1) up-regulates Apoptosis (phenotype) (indirect).
  Evidence (PMID 14976264; Homo sapiens, HEK-293 cell): Sirt1 inhibited foxo3's ability to induce cell death.

FOXO3 (Forkhead box protein O3) up-regulates Apoptosis (phenotype) (indirect).
  Evidence (PMID 14976264; Homo sapiens, HEK-293 cell): Sirt1 inhibited foxo3's ability to induce cell death.

HIP1 (Huntingtin-interacting protein 1) up-regulates Apoptosis (phenotype) (indirect).
  Evidence (PMID 11007801; Homo sapiens): Huntingtin interacting protein 1 induces apoptosis via a novel caspase-dependent death effector domain.

HIPK2 (Homeodomain-interacting protein kinase 2) up-regulates Apoptosis (phenotype) (indirect).
  Evidence (PMID 19820693; Homo sapiens, fibroblast): We show that MeCP2 cooperates with HIPK2 in induction of apoptosis and that Ser 80 phosphorylation is required together with the DNA binding of MeCP2.   We found increased cell death in each of the tested cell lines not only, as expected, when HIPK2 was overexpressed but also with MeCP2 alone. When both proteins were expressed together, the number of dead cells increased in an additive manner.

HMGA2 (High mobility group protein HMGI-C) up-regulates Apoptosis (phenotype) (indirect).
  Evidence (PMID 25300915; Homo sapiens): This study unraveled a novel function ofhmga2in induction of apoptosis in human primary cell lines

Host translation inhibitor nsp1 (Replicase polyprotein 1ab, Severe acute respiratory syndrome coronavirus 2) up-regulates Apoptosis (phenotype) (indirect).
  Evidence (PMID 33188728; Homo sapiens, NCI-H1299 cell): We present here data demonstrating that among all viral proteins, Nsp1 causes the most severe viability reduction in the cells of human lung origin. We found that introduction of Nsp1, but not other viral proteins, induced apoptosis in H1299 cells

JNK (protein family: MAPK8, MAPK9, MAPK10) up-regulates Apoptosis (phenotype) (indirect).
  Evidence (PMID 18931691; Homo sapiens): JNKs activate apoptotic signaling by the upregulation pro-apoptotic genes via the transactivation of specific transcription factors or by directly modulating the activities of mitochondrial pro- and anti-apoptotic proteins through distinct phosphorylation events.

Lewy_body_formation (phenotype) up-regulates Apoptosis (phenotype) (indirect).
  Evidence (PMID 20479780; Homo sapiens, neuron): The genetic causes of PD seem to participate in con verging pathways to pathogenesis, but it is unclear whether all or only some of these pathways need to be activated for lewy body deposition and neuronal death to occur.

M (Membrane protein, Severe acute respiratory syndrome-related coronavirus) up-regulates Apoptosis (phenotype) (indirect).
  Evidence (PMID 16845612; Homo sapiens, lung fibroblast cell line): Co-transfection of M and N enhances the induction of apoptosis by M or N alone, which also suggests that the structural proteins of SARS-CoV may play an important role not only in the process of invasion but also in the pathogenetic process in cells.

MECP2 (Methyl-CpG-binding protein 2) up-regulates Apoptosis (phenotype) (indirect).
  Evidence (PMID 19820693; Homo sapiens, fibroblast): We show that MeCP2 cooperates with HIPK2 in induction of apoptosis and that Ser 80 phosphorylation is required together with the DNA binding of MeCP2.   We found increased cell death in each of the tested cell lines not only, as expected, when HIPK2 was overexpressed but also with MeCP2 alone. When both proteins were expressed together, the number of dead cells increased in an additive manner.

MTCH1 (Mitochondrial carrier homolog 1) up-regulates Apoptosis (phenotype) (indirect).
  Evidence (PMID 12377771; Homo sapiens): PSAP is an important regulator of apoptosis

MYCT1 (Myc target protein 1) up-regulates Apoptosis (phenotype) (indirect).
  Evidence (PMID 30283340; Homo sapiens, KG-1 cell, HL-60 cell): Overexpression of MYCT1 Inhibits Proliferation and Induces Apoptosis in Human Acute Myeloid Leukemia HL-60 and KG-1a Cells in vitro and in vivo

N (Nucleoprotein, Severe acute respiratory syndrome-related coronavirus) up-regulates Apoptosis (phenotype) (indirect).
  Evidence (PMID 15294014; Chlorocebus aethiops, COS-1 cell): In the present paper, we show that SARS-CoV N is capable of inducing apoptosis of COS-1 monkey kidney cells in the absence of growth factors by down-regulating ERK (extracellular-signal-regulated kinase), up-regulating JNK (c-Jun N-terminal kinase) and p38 MAPK (mitogen-activated protein kinase) pathways, and affecting their downstream effectors.
  Evidence (PMID 17453707; Chlorocebus aethiops, COS-1 cell): SARS-CoV Nucleocapsid Protein Induced Apoptosis of COS-1 Mediated by the Mitochondrial Pathway
  Evidence (PMID 16845612; Homo sapiens, lung fibroblast cell line): Co-transfection of M and N enhances the induction of apoptosis by M or N alone, which also suggests that the structural proteins of SARS-CoV may play an important role not only in the process of invasion but also in the pathogenetic process in cells.

NAE1 (NEDD8-activating enzyme E1 regulatory subunit) up-regulates Apoptosis (phenotype) (indirect).
  Evidence (PMID 25568892; Homo sapiens, neuron): Overexpression of AppBp1 in primary neurons induces apoptosis through the neddylation pathway

NEU1 (Sialidase-1) up-regulates Apoptosis (phenotype) (indirect).
  Evidence (PMID 32164705; Homo sapiens, YTS-1 cell): Our data showed that NEU1 inhibited cancer cell proliferation, induced apoptosis, and suppressed tumor formation both in vitro and in vivo, by disrupting interaction of FN and integrin β1 and inhibiting the Akt signaling pathway.

NGFR (Tumor necrosis factor receptor superfamily member 16) up-regulates Apoptosis (phenotype) (indirect).
  Evidence (PMID 14699954; Homo sapiens): Neurotrophin binding to p75ntrhas also been shown to induce apoptosis

NODAL (Nodal homolog) up-regulates Apoptosis (phenotype) (indirect).
  Evidence (PMID 15531507; Homo sapiens, epithelial ovarian cancer cell; Regulation): Nodal induces apoptosis and inhibits proliferation in human epithelial ovarian cancer cells via activin receptor-like kinase 7.

NR4A3 (Nuclear receptor subfamily 4 group A member 3) up-regulates Apoptosis (phenotype) (indirect).
  Evidence (PMID 30455429; Homo sapiens): Over-expression of NR4A3 attenuated proliferation of cancer cells and promoted apoptosis by augmenting the expression of pro-apoptotic genes, PUMA and Bax.

Neurofibrillary tangle formation (phenotype) up-regulates Apoptosis (phenotype) (indirect).
  Evidence (PMID 11578751; Homo sapiens): Alzheimer's disease, the cause of one of the most common types of dementia, is a brain disorder affecting the elderly and is characterized by the formation of two main protein aggregates: senile plaques and neurofibrillary tangles, which are involved in the process leading to progressive neuronal degeneration and death

PER2 (Period circadian protein homolog 2) up-regulates Apoptosis (phenotype) (indirect).
  Evidence (PMID 22260161; Homo sapiens): We have previously shown that PER2 is a downstream CCAAT-enhancer-binding protein (C/EBP)-target gene, and its disruption might be involved in the initiation and progression of acute myelogenous leukemia (AML)

PLAG1 (Zinc finger protein PLAG1) up-regulates Apoptosis (phenotype) (indirect).
  Evidence (PMID 11888928; Homo sapiens): Plagl1 has been shown to prevent the proliferation of tumor cells by inducing cell cycle arrest and apoptosis

PLCG2 (1-phosphatidylinositol 4,5-bisphosphate phosphodiesterase gamma-2) up-regulates Apoptosis (phenotype) (indirect).
  Evidence (PMID 29430764; Rattus norvegicus, AS-30D cell): PLCγ2 induces apoptosis in rat hepatocytes in vitro.

PML (Protein PML) up-regulates Apoptosis (phenotype) (indirect).
  Evidence (PMID 15093545; Homo sapiens): The promyelocytic leukemia (pml) protein is a potent growth suppressor and proapototic factor

QSOX2 (Sulfhydryl oxidase 2) up-regulates Apoptosis (phenotype) (indirect).
  Evidence (PMID 18034316; Homo sapiens): a pro-apoptotic member of the QSOX superfamily, QSOXN, was described (Wittke et al. 2003). QSOXN was shown to sensitize neuroblastoma cells to INFγ-induced apoptosis, by still unknown mechanisms. In this context, absence of QSOX in fetal epithelia may prevent apoptosis.

RBM10 (RNA-binding protein 10) up-regulates Apoptosis (phenotype) (indirect).
  Evidence (PMID 30403180; Homo sapiens, U2-OS cell): Cell apoptosis is an important event in cancer progression. Overexpression of RBM10 dramatically induced U2OS cell apoptosis compared with negative control cells.

S (Spike glycoprotein, Severe acute respiratory syndrome-related coronavirus) up-regulates Apoptosis (phenotype) (indirect).
  Evidence (PMID 16310778; Chlorocebus aethiops, Vero cell): We demonstrated that the adenovirus-mediated over-expression of SARS-CoV spike (S) protein and its C-terminal domain (S2) induce apoptosis in Vero E6 cells in a time- and dosage-dependent manner

TP53 (Cellular tumor antigen p53) up-regulates Apoptosis (phenotype) (indirect).
  Evidence (PMID 24212651; Homo sapiens): P53 is a nuclear transcription factor with a pro-apoptotic function

TP73 (Tumor protein p73) up-regulates Apoptosis (phenotype) (indirect).
  Evidence (PMID 17700533; Homo sapiens): Like p53, its homolog p73 transactivates proapoptotic genes and induces cell death.

TRAF7 (E3 ubiquitin-protein ligase TRAF7) up-regulates Apoptosis (phenotype) (indirect).
  Evidence (PMID 15001576; Homo sapiens): Overexpression of traf7 induced caspase-dependent apoptosis.

TRIM27 (Zinc finger protein RFP) up-regulates Apoptosis (phenotype) (indirect).
  Evidence (PMID 12807881; Homo sapiens, kidney): Here we show that ectopic expression of rfp in human embryonic kidney 293 cells causes extensive apoptosis, as assessed by multiple criteria.

VDAC1 (Non-selective voltage-gated ion channel VDAC1) up-regulates Apoptosis (phenotype) (indirect).
  Evidence (PMID 10365962): Our results indicate that the Bcl-2 family of proteins bind to the VDAC in order to regulate the mitochondrial membrane potential and the release of cytochrome c during apoptosis.

ZBTB16 (Zinc finger and BTB domain-containing protein 16) up-regulates Apoptosis (phenotype) (indirect).
  Evidence (PMID 9710637; Mus musculus, 32D cell): PLZF overexpression leads to apoptosis.

ZSWIM2 (E3 ubiquitin-protein ligase ZSWIM2) up-regulates Apoptosis (phenotype) (indirect).
  Evidence (PMID 16522193; Homo sapiens, HEK-293 cell): MEX can act as an E3, Ub (ubiquitin) ligase, through the E2, Ub-conjugating enzymes UbcH5a, UbcH5c or UbcH6. A region of MEX that contains the RING fingers and the ZZ zinc finger was required for interaction with UbcH5a and MEX self-association, whereas the SWIM domain was critical for MEX ubiquitination. The expression of MEX promoted apoptosis that was induced through Fas, DR (death receptor) 3 and DR4 signalling, but not that mediated by the BH3 (Bcl-2 homology 3)-only protein BimEL or the chemotherapeutic drug adriamycin.

miR-495 (microRNA) up-regulates Apoptosis (phenotype).
  Evidence (PMID 26344767; Mus musculus): To further determine whether MeCP2 regulates the expression of miR-199a, we also re-expressed MeCP2 in MeCP2-KO neurons. As expected, this restored the level of mature-miR-199a expression to that in WT neurons

AKT (protein family: AKT1, AKT2, AKT3) down-regulates Apoptosis (phenotype) (indirect).
  Evidence (PMID 14663477; in vitro): Multiple studies supporting the role of Akt in apoptosis suppression have connected Akt to cell death regulation either by demonstrating its downregulation following pro-apoptotic insults, or by using gene-transfer experiments that transduce both activated, anti-apoptotic and inactive, pro-apoptotic mutants of Akt.

ANXA3 (Annexin A3) down-regulates Apoptosis (phenotype) (indirect).
  Evidence (PMID 30998268; Homo sapiens, HCT-116 cell, SW-480 cell): ANXA3 downregulation evidently increased the apoptosis of HCT116 (Figure 2C) and SW480 (Figure 2D) cells, and Ox‐induced cell apoptosis was further aggravated by ANXA3 suppression.

ATP13A1 (Endoplasmic reticulum transmembrane helix translocase) down-regulates Apoptosis (phenotype) (indirect).
  Evidence (PMID 29650961; Homo sapiens, endothelial progenitor cell; doi.org/10.1101/185272): Loss of ATP13A3 led to marked inhibition of serum-stimulated proliferation of BOECs, and increased apoptosis in serum-deprived conditions

BCL2 (Apoptosis regulator Bcl-2) down-regulates Apoptosis (phenotype) (indirect).
  Evidence (PMID 1286168; Homo sapiens): Bcl-2 functions to inhibit apoptosis in a variety of in vitro and in vivo experiments, suggesting interference with a central mechanism of apoptosis

BCL2L1 (Bcl-2-like protein 1) down-regulates Apoptosis (phenotype) (indirect).
  Evidence (PMID 9393856; Mus musculus, FL5.12 cell): Bcl-xL Expression Prevents Cytochrome c Redistribution and Subsequent Mitochondrial Depolarization during Apoptosis. Bcl-xL expression prevented both cytochrome c redistribution and mitochondrial membrane depolarization. In contrast, zVAD treatment could not prevent either cytochrome c redistribution or mitochondrial membrane depolarization in control transfectants withdrawn from IL-3. Thus, cytochrome c redistribution from mitochondria is an early apoptotic event that precedes mitochondrial membrane depolarization. Bcl-xL expression functions to inhibit both of these events. In at least some forms of cell death, the ability of Bcl-xL to regulate these mitochondrial events cannot be mimicked by caspase inhibition

CD38 (ADP-ribosyl cyclase/cyclic ADP-ribose hydrolase 1) down-regulates Apoptosis (phenotype) (indirect).
  Evidence (PMID 18626062; Homo sapiens, microglia): CD38 knockdown was found to increase apoptosis in normal microglia, but played a protective role in LPS-stimulated microglia and reduced proinflammatory cytokine secretion (Figure 1)

DYRK1B (Dual specificity tyrosine-phosphorylation-regulated kinase 1B) down-regulates Apoptosis (phenotype) (indirect).
  Evidence (PMID 15851482; Mus musculus, C2C12 cell, myoblast, myofibroblast, muscle, myotube): Mirk diminishes the extent of myoblast apoptosis during the differentiation process, at least in part by direct modulation of p21cip1 localization.

ETS2 (Protein C-ets-2) down-regulates Apoptosis (phenotype) (indirect).
  Evidence (PMID 11175361; Homo sapiens): Ets1 and Ets2 seem to play opposing roles in apoptosis. While Ets1 seems to activate pro-apoptotic pathways, Ets2 seems to inhibit apoptosis

GSTA1 (Glutathione S-transferase A1) down-regulates Apoptosis (phenotype) (indirect).
  Evidence (PMID 29928434; Homo sapiens, A-549 cell): In addition, the downregulation of GSTA1 in A549 cells significantly induced cell apoptosis in vitro. In conclusion, GSTA1 plays an important role in regulation of cell proliferation and cell apoptosis in A549 cell line.

HLF (Transcription factor HLF) down-regulates Apoptosis (phenotype) (indirect).
  Evidence (PMID 23415677; Homo sapiens): Ectopic hlf expression inhibits apoptosis in murine and human cells, suggesting that hlf is regulating a conserved transcriptional program that inhibits cell death.

HMOX1 (Heme oxygenase 1) down-regulates Apoptosis (phenotype) (indirect).
  Evidence (PMID 21037234; Homo sapiens, umbilical vein endothelial cell): In conclusion, AMPK stimulates HO-1 gene expression in human ECs via the Nrf2/antioxidant responsive element signaling pathway. The induction of HO-1 mediates the antiapoptotic effect of AMPK, and this may provide an important adaptive response to preserve EC viability during periods of metabolic stress.
  Evidence (PMID 26722274; Homo sapiens, breast cancer cell line): Heme oxygenase-1 (HO-1) protects endothelial cells (EC) from undergoing apoptosis. These results indicated that HMOX-1 may be involved in conferring the chemoresistance of breast cancer cells, by preventing apoptosis and autophagy.

JUN (Transcription factor Jun) down-regulates Apoptosis (phenotype) (indirect).
  Evidence (PMID 12553907; Mus musculus): In contrast, c-Jun is required for the survival of liver tumor cells. Reduced tumor formation strictly correlated with high apoptotic indices in c-Jun-deficient tumors, suggesting that increased apoptosis in c-Jun-deficient liver tumors is the primary cause for impaired tumorigenesis.

LGALS3 (Galectin-3) down-regulates Apoptosis (phenotype) (indirect).
  Evidence (PMID 21821001; Homo sapiens, K-562 cell): The aim of this study was to investigate the role of inducible galectin-3 in leukemic cells escape of apoptotic stimuli. Notably, inducible galectin-3, which stabilized the pro-survival Bcl-2 family proteins Mcl-1, Bcl-xL, and Bcl-2, was essential for anti-apoptosis.

MAT2B (Methionine adenosyltransferase 2 subunit beta) down-regulates Apoptosis (phenotype) (indirect).
  Evidence (PMID 30942439; Homo sapiens, U2-OS cell): MAT2B Promotes Proliferation and Inhibits Apoptosis in Osteosarcoma by Targeting Epidermal Growth Factor Receptor and Proliferating Cell Nuclear Antigen

MEIS1 (Homeobox protein Meis1) down-regulates Apoptosis (phenotype) (indirect).
  Evidence (PMID 19109563; Homo sapiens, leukemia cell): To discern the mechanisms by which Meis1 inhibition leads to reduced cell growth, we performed cell-cycle and apoptosis analyses.Meis1 knockdown also resulted in increased apoptosis, as evidenced by increased uptake of PI and a stain for activated caspases (CaspaTag) by M26-transduced cells compared with control cells. These results indicate that Meis1 is required for proliferation and survival of 4166 leukemia cells.

MLL-AF4 (fusion protein) down-regulates Apoptosis (phenotype) (indirect).
  Evidence (PMID 21389315; Homo sapiens, hematopoietic stem cell): Consequently, cell cycle and apoptosis analyses suggest that MLL-AF4 conveys a selective proliferation coupled to a survival advantage, which correlates with changes in the expression of genes involved in apoptosis, sensing DNA damage and DNA repair.

NFE2L2 (Nuclear factor erythroid 2-related factor 2) down-regulates Apoptosis (phenotype) (indirect).
  Evidence (PMID 26194347; Homo sapiens, Hep-G2 cell): Nrf2 was up-regulated in HCC, and expression of Nrf2 was correlated with tumor differentiation, metastasis, and tumor size. Further studies demonstrated that inhibition of Nrf2 expression inhibited proliferation by inducing apoptosis and repressed invasion, and up-regulation of Nrf2 expression resulted in opposite phenotypes.

NFIL3 (Nuclear factor interleukin-3-regulated protein) down-regulates Apoptosis (phenotype) (indirect).
  Evidence (PMID 10082541; Mus musculus, pro-B-lymphocyte): NFIL3 inhibits apoptosis without affecting Bcl-xL expression.

NfKb-p65/p50 (complex: NFKB1, RELA) down-regulates Apoptosis (phenotype) (indirect).
  Evidence (PMID 22021368; Homo sapiens): Once genetic mutation of AML1 occurs in hematopoietic cells, aberrant activation of NF-κB signaling exerts antiapoptotic and proliferation-promoting effects via activation of BCL-XL or JUNB.

OPTN (Optineurin) down-regulates Apoptosis (phenotype) (indirect).
  Evidence (PMID 22194658; Mus musculus, RGC-5 cell; same result in PC12 cell): SiRNA effectively downregulated optineurin expression in RGC-5 and PC12 stable transfected cells. Optineurin siRNA significantly inhibited cell growth and increased apoptosis in RGC-5 and PC12 cells. Microarray analysis identified 112 differentially expressed genes in optineurin siRNA transfected RGC-5 cells. Quantitative real-time PCR and western blot confirmed that the expression of brain-derived neurotrophic factor (Bdnf), neurotrophin-3(Ntf3), synaptosomal-associated protein 25(Snap25), and neurofilament, light polypeptide(Nefl) was significantly downregulated in RGC-5 and PC12 cells transfected with optineurin siRNA.

P-TEFb (complex: CCNT1, CDK9) down-regulates Apoptosis (phenotype) (indirect).
  Evidence (PMID 19516275; Homo sapiens, acute myeloid leukemia cell): Hexamethylene bis-acetamide inducible protein 1 (HEXIM1) inhibits the positive transcription elongation factor b (P-TEFb), which is a key RNA polymerase II (Pol II) transcriptional regulator. In transfected cells, mutated NPM1 associated with, and sequestered, HEXIM1 in cytoplasm, resulting in higher transcription of RNA pol II target genes, among which were some positive regulators of cell-cycle progression such as cyclin D1 and anti-apoptotic proteins such as Mcl-1

PARP1 (Poly [ADP-ribose] polymerase 1) down-regulates Apoptosis (phenotype) (indirect).
  Evidence (PMID 11907276; Mus musculus): Caspase-3 cleaves parp-1. During cd95-mediated apoptosis proteolytic inactivation of parp-1 by caspases prevents atp depletion and thereby ensures the execution of the apoptotic process

PIGBOS1 (Protein PIGBOS1) down-regulates Apoptosis (phenotype) (indirect).
  Evidence (PMID 31653868; Homo sapiens, HEK-293T cell): Here, we characterize a microprotein called PIGBOS and reveal a role for a mitochondrial protein in UPR signaling. Together, these results showed that loss of PIGBOS increases cellular sensitivity to ER stress, which in turn increases apoptosis and links PIGBOS levels to the ability of cells to survive stress.

PIM (protein family: PIM1, PIM3, PIM2) down-regulates Apoptosis (phenotype) (indirect).
  Evidence (PMID 16146838; Homo sapiens, hematopoietic cell): The results of 2 microarray experiments demonstrated that the aberrant activation of STAT proteins by Flt3-ITDs resulted in the up-regulation of several STAT5-responsive genes, such as Pim-1, Pim-2, and members of the SOCS (suppressor of cytokine signaling) protein family. These results are particularly interesting because recent data point to an important role of Pim kinases in the antiapoptosis of hematopoietic cells.

PIM1 (Serine/threonine-protein kinase pim-1) down-regulates Apoptosis (phenotype) (indirect).
  Evidence (PMID 16146838): The results of 2 microarray experiments demonstrated that the aberrant activation of STAT proteins by Flt3-ITDs resulted in the up-regulation of several STAT5-responsive genes, such as Pim-1, Pim-2, and members of the SOCS (suppressor of cytokine signaling) protein family. These results are particularly interesting because recent data point to an important role of Pim kinases in the antiapoptosis of hematopoietic cells.

PIM2 (Serine/threonine-protein kinase pim-2) down-regulates Apoptosis (phenotype) (indirect).
  Evidence (PMID 16146838): The results of 2 microarray experiments demonstrated that the aberrant activation of STAT proteins by Flt3-ITDs resulted in the up-regulation of several STAT5-responsive genes, such as Pim-1, Pim-2, and members of the SOCS (suppressor of cytokine signaling) protein family. These results are particularly interesting because recent data point to an important role of Pim kinases in the antiapoptosis of hematopoietic cells.

PRKCA (Protein kinase C alpha type) down-regulates Apoptosis (phenotype) (indirect).
  Evidence (PMID 15730925; Homo sapiens, Hep-G2 cell): PKC-alpha asODN (antisense oligonucleotides) could inhibit the growth and proliferation of HepG2 and induce its apoptosis by blocking the cell signal transduction related to PKC-alpha in vitro, and may be potentially used in the prevention and management of recurrent and metastatic HCC.

SIRT1 (NAD-dependent protein deacetylase sirtuin-1) down-regulates Apoptosis (phenotype) (indirect).
  Evidence (PMID 14976264; Homo sapiens): Sirt1 inhibited foxo3's ability to induce cell death.

SLC16A3 (Monocarboxylate transporter 4) down-regulates Apoptosis (phenotype) (indirect).
  Evidence (PMID 26384349; Homo sapiens): Treatment with _-cyano-4-hydroxy cinnamate (CHC), a known inhibitor of MCT1, MCT2 and MCT4, dose-dependently induced cell death in MM cell lines and primary MM cells (Figure 1C). Thus, monocarboxylate transportation across membranes appears crucial for MM cell survival.

SLC16A4 (Probable monocarboxylate transporter 5) down-regulates Apoptosis (phenotype) (indirect).
  Evidence (PMID 26384349; Homo sapiens): Treatment with _-cyano-4-hydroxy cinnamate (CHC), a known inhibitor of MCT1, MCT2 and MCT4, dose-dependently induced cell death in MM cell lines and primary MM cells (Figure 1C). Thus, monocarboxylate transportation across membranes appears crucial for MM cell survival.

STAT5A (Signal transducer and activator of transcription 5A) down-regulates Apoptosis (phenotype) (indirect).
  Evidence (PMID 14530308; Homo sapiens, lymphoid cell): Specific inhibition of Stat5a/b promotes apoptosis of IL-2-responsive primary and tumor-derived lymphoid cells

Stress_granules (phenotype) down-regulates Apoptosis (phenotype) (indirect).
  Evidence (PMID 27920254; Homo sapiens): Stress granules (SGs) are large macromolecular aggregates that contain translation initiation complexes and mRNAs. Stress granule formation coincides with translational repression, and stress granules actively signal to mediate cell fate decisions by signaling to the translation apparatus to (i) maintain translational repression, (ii) mount various transcriptional responses, including innate immunity, and (iii) repress apoptosis.

WWTR1 (WW domain-containing transcription regulator protein 1) down-regulates Apoptosis (phenotype) (indirect).
  Evidence (PMID 23075495; Homo sapiens): Yap and taz are two main downstream effectors of the hippo pathway, and they function as transcription co-activators to promote cell proliferation and inhibit apoptosis.

YAP/TAZ (protein family) down-regulates Apoptosis (phenotype) (indirect).
  Evidence (PMID 23075495; Homo sapiens): YAP and TAZ are two main downstream effectors of the Hippo pathway, and they function as transcription co-activators to promote cell proliferation and inhibit apoptosis.

YAP1 (Transcriptional coactivator YAP1) down-regulates Apoptosis (phenotype) (indirect).
  Evidence (PMID 23075495; Homo sapiens): Yap and taz are two main downstream effectors of the hippo pathway, and they function as transcription co-activators to promote cell proliferation and inhibit apoptosis.